MNXR192525: tyrosine isonitrile desaturase

Reaction: (2S)-3-(4-hydroxyphenyl)-2-isocyanopropanoate + 2-oxoglutarate + O2 = (2E)-3-(4-hydroxyphenyl)-2-isocyanoprop-2-enoate + CO2 + succinate + H2O
Mass and charge balanced.
Compounds:
- (2S)-3-(4-hydroxyphenyl)-2-isocyanopropanoate (MNXM1108580; seedM:cpd34707), C10H9NO3, charge 0, SMILES C#[N+][C@@H](CC1=CC=C(O)C=C1)C(=O)[O-]
- 2-oxoglutarate (MNXM1368744; chebi:16810), C5H4O5, charge -2, SMILES O=C([O-])CCC(=O)C(=O)[O-]
- O2 (MNXM735438; chebi:15379), O2, charge 0, SMILES O=O
- (2E)-3-(4-hydroxyphenyl)-2-isocyanoprop-2-enoate (MNXM1108582; seedM:cpd35747), C10H7NO3, charge 0, SMILES C#[N+]/C(=C/C1=CC=C(O)C=C1)C(=O)[O-]
- CO2 (MNXM13; chebi:16526), CO2, charge 0, SMILES O=C=O
- succinate (MNXM25; chebi:30031), C4H4O4, charge -2, SMILES O=C([O-])CCC(=O)[O-]
- H2O (WATER; mnx:WATER), H2O, charge 0, SMILES [H]O[H]
EC numbers: 1.14.20.9 (tyrosine isonitrile desaturase)

The same reaction in each source database:
- ModelSEED rxn44878: O2 + 2-Oxoglutarate + (2S)-3-(4-hydroxyphenyl)-2-isocyanopropanoate = H2O + CO2 + Succinate + (2E)-3-(4-hydroxyphenyl)-2-isocyanoprop-2-enoate
